SynGO synapse annotation of CTNND1
GO-CAM causal activity model. Organism: Homo sapiens.
Rationale: The paper studies the effect of the over expression of delta-Catenin on AMPA receptor surface expression. Figure 1D: A1-A4 show the effect of over expression of the WT delta-catenin in organotipic slices: the AMPA to NMDA ratio increases dramatically, possibly indicating an increase in the fraction of AMPA receptors at the membrane. B1-B4: when a mutant delta-Catenin is expressed where the c-terminal PDZ domain is deleted, the effect is not seen. Figure 2 shows that when data-catenin, GRIP and GluR2 are expressed in COS7 cells, the fraction of membrane GluR2 is higher (as assessed by a biotinilation assay, lanes labelled 'B'). Figure 3 uses immunoflorescence to show that the overexpression of delta-catenin in cultured hippocampal neurons increases the expression of GluR2 (Figure 3A), and GRIP (Fig. 3B) in spines, but not of NMDA receptors (Figure 3C). Taken together the data suggests that delta-catenin over-expression may increase the surface fraction of GluR2 via its interaction with GRIP. The electrophysiology data would argue that at lease a fraction of the inserted AMPA receptors are synaptic.. Experimental description: The cDNA source is not described in this paper, but rather in a previous paper: 'A full length δ-catenin cDNAwas subcloned into pEGFP behind the CMV promoter (BD Biosciences) as described previously (Lu et al., 1999).' From Lu et al., 1999: 'In the region of the mouse -catenin start codon (Paffenholz and Franke, 1997), a homologous human EST of 150 base pairs is in the database (GenBank accession number AA670399). This short sequence was used to design a sense primer which, together with an antisense primer from the previously known human sequence (Paffenholz and Franke, 1997; Zhou et al., 1997), was used to amplify the human 5 cDNA sequence by reverse transcriptase PCR.'

Annotated activities:
1. activity of CTNND1 [cell fractionation, cell-based assay, confocal microscopy, electrophysiology assay, immunodetection assay, over expression analysis, qualitative western immunoblotting: PMID 18602475]
   part of: regulation of postsynaptic membrane neurotransmitter receptor levels (occurs in hippocampal formation) [PMID 18602475]

Gene products: CTNND1